MNXR204281: reaction in the MetaNetX namespace

Reaction: UDP-N-acetyl-alpha-D-galactosamine + trihexosyl ceramide = UDP + globoside + H(+)
Mass and charge balanced.
Compounds:
- UDP-N-acetyl-alpha-D-galactosamine (MNXM1100890; chebi:67138), C17H25N3O17P2, charge -2, SMILES CC(=O)N[C@H]1[C@@H](OP(=O)([O-])OP(=O)([O-])OC[C@H]2O[C@@H](N3C=CC(=O)NC3=O)[C@H](O)[C@@H]2O)O[C@H](CO)[C@H](O)[C@@H]1O
- trihexosyl ceramide (MNXM1560770; vmhM:thcrm_hs), C48H89NO18, charge 0, SMILES CCCCCCCCCCCCC/C=C/[C@@H](O)[C@H](CO[C@@H]1O[C@H](CO)[C@@H](O[C@@H]2O[C@H](CO)[C@H](O[C@H]3O[C@H](CO)[C@H](O)[C@H](O)[C@H]3O)C(O)[C@H]2O)[C@H](O)[C@H]1O)N=C(O)CCCCCCCCCCC
- UDP (MNXM1102128; chebi:58223), C9H11N2O12P2, charge -3, SMILES O=C1C=CN([C@@H]2O[C@H](COP(=O)([O-])OP(=O)([O-])[O-])[C@@H](O)[C@H]2O)C(=O)N1
- globoside (MNXM1560614; vmhM:gbside_hs), C56H102N2O23, charge 0, SMILES CCCCCCCCCCCCC/C=C\[C@@H](O)[C@H](CO[C@@H]1O[C@H](CO)[C@@H](O[C@@H]2O[C@H](CO)[C@H](O[C@H]3O[C@H](CO)[C@H](O)[C@H](O[C@@H]4O[C@H](CO)[C@H](O)[C@H](O)[C@H]4N=C(C)O)[C@H]3O)[C@H](O)[C@H]2O)[C@H](O)C1O)N=C(O)CCCCCCCCCCC
- H(+) (MNXM1; mnx:PROTON), H, charge 1, SMILES [H+]

The same reaction in each source database:
- VMH B3GALT3g: trihexosyl ceramide + UDP-N-acetyl-D-galactosamine(2-) => h + UDP + globoside
- VMH HMR_0805: trihexosyl ceramide + UDP-N-acetyl-D-galactosamine(2-) => h + UDP + globoside
- VMH HMR_0806: UDP-N-acetyl-D-galactosamine(2-) + trihexosyl ceramide => h + globoside + UDP
